# Cyclo-ligases
Class: enzyme

Members:
1. phosphoribosylglycinamide formyltransferase, phosphoribosylglycinamide synthetase, phosphoribosylaminoimidazole synthetase: GART (phosphoribosylglycinamide formyltransferase, phosphoribosylglycinamide synthetase, phosphoribosylaminoimidazole synthetase)